lomefloxacin
Rattus norvegicus, Comparative Toxicogenomics Database, MeSH C053091

Lomefloxacin results in increased activity of protein:
- Mmp2, Mmp9 (PMID 21058936)

Lomefloxacin results in increased expression of mRNA:
- Mmp2, Mmp9 (PMID 21058936)
